SEC22B
Organism: Homo sapiens
Identifier: O75396
Protein name: Vesicle-trafficking protein SEC22b

Regulation collected from pathway and interaction resources:
ATM (Serine-protein kinase ATM) acts on SEC22B [SPIKE; PMID 17525332]
VIPAS39+VPS33B complex activates SEC22B [SIGNOR; PMID 27319744]
AR (Androgen receptor) regulates transcription of SEC22B [HTRIdb; PMID 20610535]
FOXP3 (Forkhead box protein P3) regulates transcription of SEC22B [HTRIdb; PMID 20554955]
Binding partners, no direction known: MFSD5 [HuRI, IntAct; PMID 32296183]; NSF [SPIKE; PMID 20562859]; STX18 [HINT, IntAct; PMID 19369418, 33961781, 35271311]; STX1A [HINT, HuRI; PMID 24705552]; STX4 [HINT, HuRI, IntAct; PMID 22153078, 32296183]; STX5 [HINT, HPRD, IntAct, Lit-BM-17, SPIKE; PMID 22153078, 24705552, 33961781, 35271311, 11035026, 9166403, 15029241, 16189514]

Intercellular roles and location: intracellular, transmembrane, transmembrane predicted